XPC complex, RAD23B variant
Organism: Homo sapiens
Complex Portal accession: CPX-2669
Also called: Xeroderma pigmentosum group C complex

A nucleotide-excision repair complex that is involved in damage sensing during global genome nucleotide excision repair. Acts as a DNA-binding damage sensor which rapidly screens duplex DNA for non-hydrogen-bonded bases by forming a transient nucleoprotein intermediate complex which matures into a stable recognition complex. Recognizes a wide spectrum of damaged DNA characterized by distortions of the DNA helix including single-stranded loops, mismatched bubbles or single-stranded overhangs.

Properties: The two RAD23 orthologs are functionally indistinguishable but RAD23B is expressed at a much higher level than RAD23A; consequently, most XPC complexes contain RAD23B.

Gene Ontology: damaged DNA binding (GO:0003684); DNA damage sensor activity (GO:0140612); nucleotide-excision repair (GO:0006289); XPC complex (GO:0071942)

Components:
1. CETN2 (Centrin-2, UniProt P41208)
2. RAD23B (Lysine-specific demethylase RAD23B, UniProt P54727)
3. XPC (DNA repair protein complementing XP-C cells, UniProt Q01831)

PDB structures: 2GGM, 2OBH
Evidence: physical interaction evidence used in manual assertion (ECO:0000353); intact:EBI-4567915
References: PMID 16627479, PMID 33184426, PMID 34731255, PMID 21962512